Pathway: coenzyme A biosynthesis
Organism: Sulfolobus acidocaldarius (strain ATCC 33909 / DSM 639 / JCM 8929 / NBRC 15157 / NCIMB 11770)

Class: Cofactor biosynthesis

Member: GTP-dependent dephospho-CoA kinase, gene Saci_0836, UniProt Q4JAH6, EC 2.7.1.237
  3'-dephospho-CoA + GTP = GDP + CoA + H(+) [RHEA:61156]
  Evidence for the pathway: by sequence model
Member: 3-methyl-2-oxobutanoate hydroxymethyltransferase, gene panB (Saci_0948), UniProt Q4JA70, EC 2.1.2.11
  (6R)-5,10-methylene-5,6,7,8-tetrahydrofolate + 3-methyl-2-oxobutanoate + H2O = 2-dehydropantoate + (6S)-5,6,7,8-tetrahydrofolate [RHEA:11824]
  Cofactors: Mg(2+)
  Location: Cytoplasm
  Function: Catalyzes the reversible reaction in which hydroxymethyl group from 5,10-methylenetetrahydrofolate is transferred onto alpha-ketoisovalerate to form ketopantoate.
  Evidence for the pathway: by sequence model
